Reaction: 3 H(+) (MNXM1) + 4-Amino-2-nitrotoluene (MNXM6866) + 3 NADPH (MNXM738702) = 3 NADP(+) (MNXM5) + 2,4-diaminotoluene (MNXM6679) + 2 H2O (WATER)
Mass and charge balanced.
Compounds:
- H(+) (MNXM1; mnx:PROTON), H, charge 1, SMILES [H+]
- 4-Amino-2-nitrotoluene (MNXM6866; chebi:81670), C7H8N2O2, charge 0, SMILES CC1=CC=C(N)C=C1[N+](=O)[O-]
- NADPH (MNXM738702; chebi:57783), C21H26N7O17P3, charge -4, SMILES NC(=O)C1=CN([C@@H]2O[C@H](COP(=O)([O-])OP(=O)([O-])OC[C@H]3O[C@@H](N4C=NC5=C4N=CN=C5N)[C@H](OP(=O)([O-])[O-])[C@@H]3O)[C@@H](O)[C@H]2O)C=CC1
- NADP(+) (MNXM5; chebi:58349), C21H25N7O17P3, charge -3, SMILES NC(=O)C1=CC=C[N+]([C@@H]2O[C@H](COP(=O)([O-])OP(=O)([O-])OC[C@H]3O[C@@H](N4C=NC5=C4N=CN=C5N)[C@H](OP(=O)([O-])[O-])[C@@H]3O)[C@@H](O)[C@H]2O)=C1
- 2,4-diaminotoluene (MNXM6679; chebi:34237), C7H10N2, charge 0, SMILES CC1=CC=C(N)C=C1N
- H2O (WATER; mnx:WATER), H2O, charge 0, SMILES [H]O[H]

The same reaction in each source database:
- KEGG: 4-Amino-2-nitrotoluene + 3 NADPH + 3 H+ <=> 2,4-Diaminotoluene + 3 NADP+ + 2 H2O
- ModelSEED: 3 NADPH + 3 H+ + 4-Amino-2-nitrotoluene = 2 H2O + 3 NADP + 2,4-Diaminotoluene

Names: R09243
EC numbers: 1.7.1.-
Source identifiers: KEGG R09243, ModelSEED rxn16105
MetaNetX MNXR112680
